Pathway figure: Transcriptomics landscape was described as follows: “Starting point”: commencement of transcriptomics via early gene expression studies like northern blotting
Paper: Role of transcriptomics in the study of oral cancer. Prabhu Manickam Natarajan, et al. Front Oral Health. 2025;6(NA). PMC12336142, F2

Caption: The transcriptomics landscape was described as follows: “Starting point”: commencement of transcriptomics via early gene expression studies like northern blotting. “Major Milestone”: Emergence of microarray technology in the 1990s, enabling genome-wide gene expression analysis. “Turning Point”: Revolutionary impact of RNA sequencing (RNA-Seq) in the 2000s, allowing precise RNA transcript characterization. “Key Findings and Advancements in Oral Cancer Research”: Significant discoveries such as biomarkers discoveries, microbial gene integration in cancer progression, disease gene target identification, genomic profiling, genetic pathway network prediction within oral cancer transcriptomics
